biotin synthase
Rhea reaction RHEA:22060 (part 2 of 2)

- Legionella pneumophila (strain Paris): bioB, Biotin synthase (Q5X592; by sequence model)
- Legionella pneumophila subsp. pneumophila (strain Philadelphia 1 / ATCC 33152 / DSM 7513): bioB, Biotin synthase (Q5ZVG8; by sequence model)
- Leptospira biflexa serovar Patoc (strain Patoc 1 / ATCC 23582 / Paris): bioB, Biotin synthase (B0SLQ3; by sequence model)
- Leptospira biflexa serovar Patoc (strain Patoc 1 / Ames): bioB, Biotin synthase (B0SDC5; by sequence model)
- Leptospira borgpetersenii serovar Hardjo-bovis (strain JB197): bioB, Biotin synthase (Q04RS9; by sequence model)
- Leptospira borgpetersenii serovar Hardjo-bovis (strain L550): bioB, Biotin synthase (Q051U2; by sequence model)
- Leptospira interrogans serogroup Icterohaemorrhagiae serovar Lai (strain 56601): bioB, Biotin synthase (Q8F498; by sequence model)
- Leptospira interrogans serogroup Icterohaemorrhagiae serovar copenhageni (strain Fiocruz L1-130): bioB, Biotin synthase (Q72RG8; by sequence model)
- Leptothrix cholodnii (strain ATCC 51168 / LMG 8142 / SP-6) (Leptothrix discophora (strain SP-6)): bioB, Biotin synthase (B1Y502; by sequence model)
- Lysinibacillus sphaericus (Bacillus sphaericus): bioB, Biotin synthase (P19206; by sequence model)
- Lysinibacillus sphaericus (strain C3-41): bioB, Biotin synthase (B1HRT3; by sequence model)
- Macrococcoides caseolyticum (strain JCSC5402) (Macrococcus caseolyticus): bioB, Biotin synthase (B9EA22; by sequence model)
- Magnetococcus marinus (strain ATCC BAA-1437 / JCM 17883 / MC-1): bioB, Biotin synthase (A0L3M0; by sequence model)
- Mannheimia succiniciproducens (strain KCTC 0769BP / MBEL55E): bioB, Biotin synthase (Q65SD0; by sequence model)
- Maricaulis maris (strain MCS10) (Caulobacter maris): bioB, Biotin synthase (Q0ATN3; by sequence model)
- Maridesulfovibrio salexigens (strain ATCC 14822 / DSM 2638 / NCIMB 8403 / VKM B-1763) (Desulfovibrio salexigens): bioB, Biotin synthase (C6C0T2; by sequence model)
- Marinobacter nauticus (strain ATCC 700491 / DSM 11845 / VT8) (Marinobacter aquaeolei): bioB, Biotin synthase (A1U4B2; by sequence model)
- Marinomonas sp. (strain MWYL1): bioB, Biotin synthase (A6W0Y1; by sequence model)
- Methanocaldococcus jannaschii (strain ATCC 43067 / DSM 2661 / JAL-1 / JCM 10045 / NBRC 100440) (Methanococcus jannaschii): bioB, Biotin synthase (Q58692; by sequence model)
- Methanococcus aeolicus (strain ATCC BAA-1280 / DSM 17508 / OCM 812 / Nankai-3): bioB, Biotin synthase (A6UTF3; by sequence model)
- Methanococcus maripaludis (strain C5 / ATCC BAA-1333): bioB, Biotin synthase (A4FWU0; by sequence model)
- Methanococcus maripaludis (strain C6 / ATCC BAA-1332): bioB, Biotin synthase (A9AA75; by sequence model)
- Methanococcus maripaludis (strain C7 / ATCC BAA-1331): bioB, Biotin synthase (A6VGH7; by sequence model)
- Methanococcus maripaludis (strain DSM 14266 / JCM 13030 / NBRC 101832 / S2 / LL): bioB, Biotin synthase (Q6LXV8; by sequence model)
- Methanococcus vannielii (strain ATCC 35089 / DSM 1224 / JCM 13029 / OCM 148 / SB): bioB, Biotin synthase (A6UPN7; by sequence model)
- Methylacidiphilum infernorum (isolate V4) (Methylokorus infernorum (strain V4)): bioB, Biotin synthase (B3DV36; by sequence model)
- Methylibium petroleiphilum (strain ATCC BAA-1232 / LMG 22953 / PM1): bioB, Biotin synthase (A2SGQ6; by sequence model)
- Methylobacillus flagellatus (strain ATCC 51484 / DSM 6875 / VKM B-1610 / KT): bioB, Biotin synthase (Q1GZA6; by sequence model)
- Methylobacillus sp. (strain KT1): bioB, Biotin synthase (P94966; by sequence model)
- Methylobacterium nodulans (strain LMG 21967 / CNCM I-2342 / ORS 2060): bioB, Biotin synthase (B8IU36; by sequence model)
- Methylobacterium radiotolerans (strain ATCC 27329 / DSM 1819 / JCM 2831 / NBRC 15690 / NCIMB 10815 / 0-1): bioB, Biotin synthase (B1LV19; by sequence model)
- Methylobacterium sp. (strain 4-46): bioB, Biotin synthase (B0U811; by sequence model)
- Methylocella silvestris (strain DSM 15510 / CIP 108128 / LMG 27833 / NCIMB 13906 / BL2): bioB, Biotin synthase (B8EMZ5; by sequence model)
- Methylococcus capsulatus (strain ATCC 33009 / NCIMB 11132 / Bath): bioB, Biotin synthase (Q609V2; by sequence model)
- Methylorubrum extorquens (strain CM4 / NCIMB 13688) (Methylobacterium extorquens): bioB, Biotin synthase (B7KN34; by sequence model)
- Methylorubrum extorquens (strain PA1) (Methylobacterium extorquens): bioB, Biotin synthase (A9W8M8; by sequence model)
- Methylorubrum populi (strain ATCC BAA-705 / NCIMB 13946 / BJ001) (Methylobacterium populi): bioB, Biotin synthase (B1ZFX7; by sequence model)
- Microcystis aeruginosa (strain NIES-843 / IAM M-2473): bioB, Biotin synthase (B0JFP4; by sequence model)
- Mycobacterium avium (strain 104): bioB, Biotin synthase (A0QHJ1; by sequence model)
- Mycobacterium bovis (strain ATCC BAA-935 / AF2122/97): bioB, Biotin synthase (P0A507; by sequence model)
- Mycobacterium bovis (strain BCG / Pasteur 1173P2): bioB, Biotin synthase (A1KJ05; by sequence model)
- Mycobacterium leprae (strain Br4923): bioB, Biotin synthase (B8ZR86; by sequence model)
- Mycobacterium leprae (strain TN): bioB, Biotin synthase (P46715; by sequence model)
- Mycobacterium marinum (strain ATCC BAA-535 / M): bioB, Biotin synthase (B2HQ93; by sequence model)
- Mycobacterium sp. (strain JLS): bioB, Biotin synthase (A3Q142; by sequence model)
- Mycobacterium sp. (strain KMS): bioB, Biotin synthase (A1UHL9; by sequence model)
- Mycobacterium sp. (strain MCS): bioB, Biotin synthase (Q1B7F4; by sequence model)
- Mycobacterium tuberculosis (strain ATCC 25177 / H37Ra): bioB, Biotin synthase (A5U2U5; by sequence model)
- Mycobacterium tuberculosis (strain CDC 1551 / Oshkosh): bioB, Biotin synthase (P9WPQ6; by sequence model)
- Mycobacterium tuberculosis (strain F11): bioB, Biotin synthase (A5WMR0; by sequence model)
- Mycobacterium ulcerans (strain Agy99): bioB, Biotin synthase (A0PP05; by sequence model)
- Mycobacteroides abscessus (strain ATCC 19977 / DSM 44196 / CCUG 20993 / CIP 104536 / JCM 13569 / NCTC 13031 / TMC 1543 / L948) (Mycobacterium abscessus): bioB, Biotin synthase (B1MBZ3; by sequence model)
- Mycolicibacterium gilvum (strain PYR-GCK) (Mycobacterium gilvum (strain PYR-GCK)): bioB, Biotin synthase (A4T9L9; by sequence model)
- Mycolicibacterium paratuberculosis (strain ATCC BAA-968 / K-10) (Mycobacterium paratuberculosis): bioB, Biotin synthase (Q740Q9; by sequence model)
- Mycolicibacterium smegmatis (strain ATCC 700084 / mc(2)155) (Mycobacterium smegmatis): bioB, Biotin synthase (A0QX70; by sequence model)
- Mycolicibacterium vanbaalenii (strain DSM 7251 / JCM 13017 / BCRC 16820 / KCTC 9966 / NRRL B-24157 / PYR-1) (Mycobacterium vanbaalenii): bioB, Biotin synthase (A1T8V0; by sequence model)
- Myxococcus xanthus (strain DK1622): bioB, Biotin synthase (Q1DCV9; by sequence model)
- Natronomonas pharaonis (strain ATCC 35678 / DSM 2160 / CIP 103997 / JCM 8858 / NBRC 14720 / NCIMB 2260 / Gabara) (Halobacterium pharaonis): bioB, Biotin synthase (Q3INU3; by sequence model)
- Nautilia profundicola (strain ATCC BAA-1463 / DSM 18972 / AmH): bioB, Biotin synthase (B9L7E1; by sequence model)
- Neisseria gonorrhoeae (strain ATCC 700825 / FA 1090): bioB, Biotin synthase (Q5F8G2; by sequence model)
- Neisseria gonorrhoeae (strain NCCP11945): bioB, Biotin synthase (B4RLI6; by sequence model)
- Neisseria meningitidis serogroup A / serotype 4A (strain DSM 15465 / Z2491): bioB, Biotin synthase (A1IRY3; by sequence model)
- Neisseria meningitidis serogroup B (strain ATCC BAA-335 / MC58): bioB1, Biotin synthase (Q9JRW7; by sequence model)
- Neisseria meningitidis serogroup C (strain 053442): bioB, Biotin synthase (A9LZ69; by sequence model)
- Neisseria meningitidis serogroup C / serotype 2a (strain ATCC 700532 / DSM 15464 / FAM18): bioB, Biotin synthase (A1KU01; by sequence model)
- Nitratidesulfovibrio vulgaris (strain ATCC 29579 / DSM 644 / CCUG 34227 / NCIMB 8303 / VKM B-1760 / Hildenborough) (Desulfovibrio vulgaris): bioB, Biotin synthase (Q728P5; by sequence model)
- Nitratidesulfovibrio vulgaris (strain DP4) (Desulfovibrio vulgaris): bioB, Biotin synthase (A1VB97; by sequence model)
- Nitratidesulfovibrio vulgaris (strain DSM 19637 / Miyazaki F) (Desulfovibrio vulgaris): bioB, Biotin synthase (B8DPP9; by sequence model)
- Nitratiruptor sp. (strain SB155-2): bioB, Biotin synthase (A6Q5K0; by sequence model)
- Nitrobacter hamburgensis (strain DSM 10229 / NCIMB 13809 / X14): bioB, Biotin synthase (Q1QRH1; by sequence model)
- Nitrobacter winogradskyi (strain ATCC 25391 / DSM 10237 / CIP 104748 / NCIMB 11846 / Nb-255): bioB, Biotin synthase (Q3SW30; by sequence model)
- Nitrosococcus oceani (strain ATCC 19707 / BCRC 17464 / JCM 30415 / NCIMB 11848 / C-107): bioB, Biotin synthase (Q3J9D5; by sequence model)
- Nitrosomonas europaea (strain ATCC 19718 / CIP 103999 / KCTC 2705 / NBRC 14298): bioB, Biotin synthase (Q82SL7; by sequence model)
- Nitrosomonas eutropha (strain DSM 101675 / C91 / Nm57): bioB, Biotin synthase (Q0AE72; by sequence model)
- Nitrosopumilus maritimus (strain SCM1): bioB, Biotin synthase (A9A5K6; by sequence model)
- Nitrosospira multiformis (strain ATCC 25196 / NCIMB 11849 / C 71): bioB, Biotin synthase (Q2Y9Y9; by sequence model)
- Nocardia farcinica (strain IFM 10152): bioB, Biotin synthase (Q5YYR3; by sequence model)
- Nocardioides sp. (strain ATCC BAA-499 / JS614): bioB, Biotin synthase (A1SM80; by sequence model)
- Nostoc punctiforme (strain ATCC 29133 / PCC 73102): bioB, Biotin synthase (B2J914; by sequence model)
- Nostoc sp. (strain PCC 7120 / SAG 25.82 / UTEX 2576): bioB, Biotin synthase (Q8YVQ3; by sequence model)
- Novosphingobium aromaticivorans (strain ATCC 700278 / DSM 12444 / CCUG 56034 / CIP 105152 / NBRC 16084 / F199): bioB, Biotin synthase (Q2GAF7; by sequence model)
- Oleidesulfovibrio alaskensis (strain ATCC BAA-1058 / DSM 17464 / G20) (Desulfovibrio alaskensis): bioB, Biotin synthase (Q30XZ5; by sequence model)
- Paenarthrobacter aurescens (strain TC1): bioB, Biotin synthase (A1R3R7; by sequence model)
- Parabacteroides distasonis (strain ATCC 8503 / DSM 20701 / CIP 104284 / JCM 5825 / NCTC 11152): bioB, Biotin synthase (A6LD84; by sequence model)
- Paraburkholderia phymatum (strain DSM 17167 / CIP 108236 / LMG 21445 / STM815) (Burkholderia phymatum): bioB, Biotin synthase (B2JKH4; by sequence model)
- Paraburkholderia phytofirmans (strain DSM 17436 / LMG 22146 / PsJN) (Burkholderia phytofirmans): bioB, Biotin synthase (B2SWS5; by sequence model)
- Paraburkholderia xenovorans (strain LB400): bioB, Biotin synthase (Q146K5; by sequence model)
- Paracidovorax citrulli (strain AAC00-1) (Acidovorax citrulli): bioB, Biotin synthase (A1TQ53; by sequence model)
- Paracoccus denitrificans (strain Pd 1222): bioB1, Biotin synthase 1 (A1B1Z0; by sequence model); bioB2, Biotin synthase 2 (A1B656; by sequence model)
- Parafrankia sp. (strain EAN1pec): bioB, Biotin synthase (A8L2N0; by sequence model)
- Paramagnetospirillum magneticum (strain ATCC 700264 / AMB-1) (Magnetospirillum magneticum): bioB, Biotin synthase (Q2W3L4; by sequence model)
- Parasynechococcus marenigrum (strain WH8102): bioB, Biotin synthase (Q7U7P8; by sequence model)
- Parvibaculum lavamentivorans (strain DS-1 / DSM 13023 / NCIMB 13966): bioB, Biotin synthase (A7HP26; by sequence model)
- Pasteurella multocida (strain Pm70): bioB, Biotin synthase (Q9CNP8; by sequence model)
- Pectobacterium atrosepticum (strain SCRI 1043 / ATCC BAA-672) (Erwinia carotovora subsp. atroseptica): bioB, Biotin synthase (Q6D3B9; by sequence model)
- Pelobacter propionicus (strain DSM 2379 / NBRC 103807 / OttBd1): bioB, Biotin synthase (A1AN77; by sequence model)
- Pelodictyon phaeoclathratiforme (strain DSM 5477 / BU-1): bioB, Biotin synthase (B4SGZ7; by sequence model)
- Pelotomaculum thermopropionicum (strain DSM 13744 / JCM 10971 / SI): bioB, Biotin synthase (A5D4Y6; by sequence model)
- Persephonella marina (strain DSM 14350 / EX-H1): bioB, Biotin synthase (C0QR28; by sequence model)
- Phenylobacterium zucineum (strain HLK1): bioB, Biotin synthase (B4RBP5; by sequence model)
- Photobacterium profundum (strain SS9): bioB, Biotin synthase (Q6LPR2; by sequence model)
- Photorhabdus laumondii subsp. laumondii (strain DSM 15139 / CIP 105565 / TT01) (Photorhabdus luminescens subsp. laumondii): bioB, Biotin synthase (Q7N6Q7; by sequence model)
- Picosynechococcus sp. (strain ATCC 27264 / PCC 7002 / PR-6) (Agmenellum quadruplicatum): bioB, Biotin synthase (B1XNE1; by sequence model)
- Polaromonas naphthalenivorans (strain CJ2): bioB, Biotin synthase (A1VUJ4; by sequence model)
- Polaromonas sp. (strain JS666 / ATCC BAA-500): bioB2, Biotin synthase 2 (Q12D73; by sequence model); bioB1, Biotin synthase 1 (Q12F39; by sequence model)
- Polynucleobacter asymbioticus (strain DSM 18221 / CIP 109841 / QLW-P1DMWA-1) (Polynucleobacter necessarius subsp. asymbioticus): bioB, Biotin synthase (A4SV63; by sequence model)
- Porphyromonas gingivalis (strain ATCC 33277 / DSM 20709 / CIP 103683 / JCM 12257 / NCTC 11834 / 2561): bioB, Biotin synthase (B2RH08; by sequence model)
- Porphyromonas gingivalis (strain ATCC BAA-308 / W83): bioB, Biotin synthase (Q7MT97; by sequence model)
- Prochlorococcus marinus (strain AS9601): bioB, Biotin synthase (A2BRS2; by sequence model)
- Prochlorococcus marinus (strain MIT 9211): bioB, Biotin synthase (A9BB12; by sequence model)
- Prochlorococcus marinus (strain MIT 9215): bioB, Biotin synthase (A8G5G3; by sequence model)
- Prochlorococcus marinus (strain MIT 9301): bioB, Biotin synthase (A3PDJ8; by sequence model)
- Prochlorococcus marinus (strain MIT 9303): bioB, Biotin synthase (A2C8D5; by sequence model)
- Prochlorococcus marinus (strain MIT 9312): bioB, Biotin synthase (Q31AD2; by sequence model)
- Prochlorococcus marinus (strain MIT 9313): bioB, Biotin synthase (Q7V6T8; by sequence model)
- Prochlorococcus marinus (strain MIT 9515): bioB, Biotin synthase (A2BX80; by sequence model)
- Prochlorococcus marinus (strain NATL1A): bioB, Biotin synthase (A2C3I4; by sequence model)
- Prochlorococcus marinus (strain NATL2A): bioB, Biotin synthase (Q46K32; by sequence model)
- Prochlorococcus marinus (strain SARG / CCMP1375 / SS120): bioB, Biotin synthase (Q7VBJ0; by sequence model)
- Prochlorococcus marinus subsp. pastoris (strain CCMP1986 / NIES-2087 / MED4): bioB, Biotin synthase (Q7V101; by sequence model)
- Prosthecochloris aestuarii (strain DSM 271 / SK 413): bioB, Biotin synthase (B4S690; by sequence model)
- Proteus mirabilis (strain HI4320): bioB, Biotin synthase (B4ESU3; by sequence model)
- Pseudarthrobacter chlorophenolicus (strain ATCC 700700 / DSM 12829 / CIP 107037 / JCM 12360 / KCTC 9906 / NCIMB 13794 / A6) (Arthrobacter chlorophenolicus): bioB, Biotin synthase (B8HDH4; by sequence model)
- Pseudescherichia vulneris (Escherichia vulneris): bioB, Biotin synthase (Q47862; by sequence model)
- Pseudoalteromonas atlantica (strain T6c / ATCC BAA-1087): bioB, Biotin synthase (Q15SR5; by sequence model)
- Pseudoalteromonas translucida (strain TAC 125): bioB, Biotin synthase (Q3IGS6; by sequence model)
- Pseudomonas aeruginosa (strain ATCC 15692 / DSM 22644 / CIP 104116 / JCM 14847 / LMG 12228 / 1C / PRS 101 / PAO1): bioB, Biotin synthase (Q9I618; by sequence model)
- Pseudomonas aeruginosa (strain LESB58): bioB, Biotin synthase (B7V485; by sequence model)
- Pseudomonas aeruginosa (strain UCBPP-PA14): bioB, Biotin synthase (Q02TR6; by sequence model)
- Pseudomonas entomophila (strain DSM 28517 / CCUG 61470 / CECT 7985 / L48): bioB, Biotin synthase (Q1I3N6; by sequence model)
- Pseudomonas fluorescens (strain ATCC BAA-477 / NRRL B-23932 / Pf-5): bioB, Biotin synthase (Q4K4T2; by sequence model)
- Pseudomonas fluorescens (strain Pf0-1): bioB, Biotin synthase (Q3K5P1; by sequence model)
- Pseudomonas paraeruginosa (strain DSM 24068 / PA7) (Pseudomonas aeruginosa (strain PA7)): bioB, Biotin synthase (A6UYW0; by sequence model)
- Pseudomonas putida (strain ATCC 47054 / DSM 6125 / CFBP 8728 / NCIMB 11950 / KT2440): bioB, Biotin synthase (Q88QX2; by sequence model)
- Pseudomonas putida (strain ATCC 700007 / DSM 6899 / JCM 31910 / BCRC 17059 / LMG 24140 / F1): bioB, Biotin synthase (A5VXF1; by sequence model)
- Pseudomonas putida (strain GB-1): bioB, Biotin synthase (B0KJ53; by sequence model)
- Pseudomonas putida (strain W619): bioB, Biotin synthase (B1JE55; by sequence model)
- Pseudomonas savastanoi pv. phaseolicola (strain 1448A / Race 6) (Pseudomonas syringae pv. phaseolicola (strain 1448A / Race 6)): bioB, Biotin synthase (Q48CS1; by sequence model)
- Pseudomonas syringae pv. syringae (strain B728a): bioB, Biotin synthase (Q4ZMA8; by sequence model)
- Pseudomonas syringae pv. tomato (strain ATCC BAA-871 / DC3000): bioB, Biotin synthase (Q88A98; by sequence model)
- Psychrobacter arcticus (strain DSM 17307 / VKM B-2377 / 273-4): bioB, Biotin synthase (Q4FQJ9; by sequence model)
- Psychrobacter cryohalolentis (strain ATCC BAA-1226 / DSM 17306 / VKM B-2378 / K5): bioB, Biotin synthase (Q1Q8S6; by sequence model)
- Psychrobacter sp. (strain PRwf-1): bioB, Biotin synthase (A5WHI6; by sequence model)
- Psychromonas ingrahamii (strain DSM 17664 / CCUG 51855 / 37): bioB, Biotin synthase (A1SW31; by sequence model)
- Ralstonia nicotianae (strain ATCC BAA-1114 / GMI1000) (Ralstonia solanacearum): bioB, Biotin synthase (Q8Y2R9; by sequence model)
- Ralstonia pickettii (strain 12J): bioB, Biotin synthase (B2UDA1; by sequence model)
- Renibacterium salmoninarum (strain ATCC 33209 / DSM 20767 / JCM 11484 / NBRC 15589 / NCIMB 2235): bioB, Biotin synthase (A9WL37; by sequence model)
- Rhizobium rhizogenes (strain K84 / ATCC BAA-868) (Agrobacterium radiobacter): bioB, Biotin synthase (B9J9I5; by sequence model)
- Rhizorhabdus wittichii (strain DSM 6014 / CCUG 31198 / JCM 15750 / NBRC 105917 / EY 4224 / RW1) (Sphingomonas wittichii): bioB, Biotin synthase (A5VAC6; by sequence model)
- Rhodococcus jostii (strain RHA1): bioB, Biotin synthase (Q0SHW6; by sequence model)
- Rhodopirellula baltica (strain DSM 10527 / NCIMB 13988 / SH1): bioB, Biotin synthase (Q7UF84; by sequence model)
- Rhodopseudomonas palustris (strain ATCC BAA-98 / CGA009): bioB, Biotin synthase (Q6N859; by sequence model)
- Rhodopseudomonas palustris (strain BisA53): bioB, Biotin synthase (Q07PI4; by sequence model)
- Rhodopseudomonas palustris (strain BisB18): bioB, Biotin synthase (Q212A8; by sequence model)
- Rhodopseudomonas palustris (strain BisB5): bioB, Biotin synthase (Q138Z3; by sequence model)
- Rhodopseudomonas palustris (strain HaA2): bioB, Biotin synthase (Q2IUT3; by sequence model)
- Rhodopseudomonas palustris (strain TIE-1): bioB, Biotin synthase (B3QCX3; by sequence model)
- Rickettsia felis (strain ATCC VR-1525 / URRWXCal2) (Rickettsia azadi): bioB, Biotin synthase (Q4UM45; by sequence model)
- Rippkaea orientalis (strain PCC 8801 / RF-1) (Cyanothece sp. (strain PCC 8801)): bioB, Biotin synthase (B7K1U3; by sequence model)
- Ruegeria pomeroyi (strain ATCC 700808 / DSM 15171 / DSS-3) (Silicibacter pomeroyi): bioB, Biotin synthase (Q5LN74; by sequence model)
- Ruthia magnifica subsp. Calyptogena magnifica: bioB, Biotin synthase (A1AWE7; by sequence model)
- Saccharomyces cerevisiae (strain ATCC 204508 / S288c) (Baker's yeast): BIO2, Biotin synthase, mitochondrial (P32451)
- Saccharophagus degradans (strain 2-40 / ATCC 43961 / DSM 17024): bioB, Biotin synthase (Q21FY3; by sequence model)
- Saccharopolyspora erythraea (strain ATCC 11635 / DSM 40517 / JCM 4748 / NBRC 13426 / NCIMB 8594 / NRRL 2338): bioB, Biotin synthase (A4FIS6; by sequence model)
- Salinibacter ruber (strain DSM 13855 / M31): bioB, Biotin synthase (Q2S4I8; by sequence model)
- Salinispora arenicola (strain CNS-205): bioB, Biotin synthase (A8LUR1; by sequence model)
- Salinispora tropica (strain ATCC BAA-916 / DSM 44818 / JCM 13857 / NBRC 105044 / CNB-440): bioB, Biotin synthase (A4X585; by sequence model)
- Salmonella agona (strain SL483): bioB, Biotin synthase (B5F072; by sequence model)
- Salmonella arizonae (strain ATCC BAA-731 / CDC346-86 / RSK2980): bioB, Biotin synthase (A9MJE6; by sequence model)
- Salmonella choleraesuis (strain SC-B67): bioB, Biotin synthase (Q57RG3; by sequence model)
- Salmonella dublin (strain CT_02021853): bioB, Biotin synthase (B5FP61; by sequence model)
- Salmonella enteritidis PT4 (strain P125109): bioB, Biotin synthase (B5QX65; by sequence model)
- Salmonella gallinarum (strain 287/91 / NCTC 13346): bioB, Biotin synthase (B5R761; by sequence model)
- Salmonella heidelberg (strain SL476): bioB, Biotin synthase (B4TC48; by sequence model)
- Salmonella newport (strain SL254): bioB, Biotin synthase (B4SZJ7; by sequence model)
- Salmonella paratyphi A (strain AKU_12601): bioB, Biotin synthase (B5BC31; by sequence model)
- Salmonella paratyphi A (strain ATCC 9150 / SARB42): bioB, Biotin synthase (Q5PG48; by sequence model)
- Salmonella paratyphi B (strain ATCC BAA-1250 / SPB7): bioB, Biotin synthase (A9MTI8; by sequence model)
- Salmonella paratyphi C (strain RKS4594): bioB, Biotin synthase (C0PWY2; by sequence model)
- Salmonella schwarzengrund (strain CVM19633): bioB, Biotin synthase (B4TQT9; by sequence model)
- Salmonella typhi: bioB, Biotin synthase (Q8Z893; by sequence model)
- Salmonella typhimurium (strain LT2 / SGSC1412 / ATCC 700720): bioB, Biotin synthase (P12678; by sequence model)
- Schizosaccharomyces pombe (strain 972 / ATCC 24843) (Fission yeast): bio2, Biotin synthase (O59778; physiological direction left-to-right; curator inference; PMID:10525840)
- Serratia marcescens: bioB, Biotin synthase (P36569; by sequence model)
- Serratia proteamaculans (strain 568): bioB, Biotin synthase (A8GBC5; by sequence model)
- Shewanella amazonensis (strain ATCC BAA-1098 / SB2B): bioB, Biotin synthase (A1S5I9; by sequence model)
- Shewanella baltica (strain OS155 / ATCC BAA-1091): bioB, Biotin synthase (A3D3F2; by sequence model)
- Shewanella baltica (strain OS185): bioB, Biotin synthase (A6WM55; by sequence model)
- Shewanella baltica (strain OS195): bioB, Biotin synthase (A9KY60; by sequence model)
- Shewanella baltica (strain OS223): bioB, Biotin synthase (B8EAJ2; by sequence model)
- Shewanella denitrificans (strain OS217 / ATCC BAA-1090 / DSM 15013): bioB, Biotin synthase (Q12NN4; by sequence model)
- Shewanella frigidimarina (strain NCIMB 400): bioB, Biotin synthase (Q084I8; by sequence model)
- Shewanella halifaxensis (strain HAW-EB4): bioB, Biotin synthase (B0TJN8; by sequence model)
- Shewanella loihica (strain ATCC BAA-1088 / PV-4): bioB, Biotin synthase (A3QDN8; by sequence model)
- Shewanella oneidensis (strain ATCC 700550 / JCM 31522 / CIP 106686 / LMG 19005 / NCIMB 14063 / MR-1): bioB, Biotin synthase (Q8EDK6; by sequence model)
- Shewanella pealeana (strain ATCC 700345 / ANG-SQ1): bioB, Biotin synthase (A8H3I7; by sequence model)
- Shewanella piezotolerans (strain WP3 / JCM 13877): bioB, Biotin synthase (B8CQY2; by sequence model)
- Shewanella putrefaciens (strain CN-32 / ATCC BAA-453): bioB, Biotin synthase (A4Y7Y3; by sequence model)
- Shewanella sediminis (strain HAW-EB3): bioB, Biotin synthase (A8FX10; by sequence model)
- Shewanella sp. (strain ANA-3): bioB, Biotin synthase (A0KY79; by sequence model)
- Shewanella sp. (strain MR-4): bioB, Biotin synthase (Q0HHN7; by sequence model)
- Shewanella sp. (strain MR-7): bioB, Biotin synthase (Q0HTY9; by sequence model)
- Shewanella sp. (strain W3-18-1): bioB, Biotin synthase (A1RIK5; by sequence model)
- Shewanella woodyi (strain ATCC 51908 / MS32): bioB, Biotin synthase (B1KPJ7; by sequence model)
- Shigella boydii serotype 18 (strain CDC 3083-94 / BS512): bioB, Biotin synthase (B2TVF5; by sequence model)
- Shigella boydii serotype 4 (strain Sb227): bioB, Biotin synthase (Q324B7; by sequence model)
- Shigella dysenteriae serotype 1 (strain Sd197): bioB, Biotin synthase (Q32I44; by sequence model)
- Shigella flexneri: bioB, Biotin synthase (Q83S46; by sequence model)
- Shigella flexneri serotype 5b (strain 8401): bioB, Biotin synthase (Q0T6I5; by sequence model)
- Shigella sonnei (strain Ss046): bioB, Biotin synthase (Q3Z409; by sequence model)
- Sodalis glossinidius (strain morsitans): bioB, Biotin synthase (Q2NUJ7; by sequence model)
- Sorangium cellulosum (strain So ce56) (Polyangium cellulosum (strain So ce56)): bioB, Biotin synthase (A9EXH2; by sequence model)
- Sphingopyxis alaskensis (strain DSM 13593 / LMG 18877 / RB2256) (Sphingomonas alaskensis): bioB, Biotin synthase (Q1GTT5; by sequence model)
- Staphylococcus aureus (strain COL): bioB, Biotin synthase (Q5HDC9; by sequence model)
- Staphylococcus aureus (strain JH1): bioB, Biotin synthase (A6U4F5; by sequence model)
- Staphylococcus aureus (strain JH9): bioB, Biotin synthase (A5IVK5; by sequence model)
- Staphylococcus aureus (strain MRSA252): bioB, Biotin synthase (Q6GE08; by sequence model)
- Staphylococcus aureus (strain MSSA476): bioB, Biotin synthase (Q6G6P6; by sequence model)
- Staphylococcus aureus (strain MW2): bioB, Biotin synthase (Q7A018; by sequence model)
- Staphylococcus aureus (strain Mu3 / ATCC 700698): bioB, Biotin synthase (A7X669; by sequence model)
- Staphylococcus aureus (strain Mu50 / ATCC 700699): bioB, Biotin synthase (Q99RK7; by sequence model)
- Staphylococcus aureus (strain N315): bioB, Biotin synthase (Q7A3R9; by sequence model)
- Staphylococcus aureus (strain NCTC 8325 / PS 47): bioB, Biotin synthase (Q2FVJ7; by sequence model)
- Staphylococcus aureus (strain Newman): bioB, Biotin synthase (A6QJR4; by sequence model)
- Staphylococcus aureus (strain USA300 / TCH1516): bioB, Biotin synthase (A8YYH5; by sequence model)
- Staphylococcus aureus (strain USA300): bioB, Biotin synthase (Q2FE72; by sequence model)
- Staphylococcus aureus (strain bovine RF122 / ET3-1): bioB, Biotin synthase (Q2YVY6; by sequence model)
- Staphylococcus carnosus (strain TM300): bioB, Biotin synthase (B9DKN5; by sequence model)
- Staphylococcus epidermidis (strain ATCC 12228 / FDA PCI 1200): bioB, Biotin synthase (Q8CQB3; by sequence model)
- Staphylococcus epidermidis (strain ATCC 35984 / DSM 28319 / BCRC 17069 / CCUG 31568 / BM 3577 / RP62A): bioB, Biotin synthase (Q5HKJ7; by sequence model)
- Staphylococcus haemolyticus (strain JCSC1435): bioB, Biotin synthase (Q4L9U7; by sequence model)
- Stenotrophomonas maltophilia (strain K279a): bioB, Biotin synthase (B2FLM4; by sequence model)
- Stenotrophomonas maltophilia (strain R551-3): bioB, Biotin synthase (B4SM81; by sequence model)
- Streptococcus agalactiae serotype III (strain NEM316): bioB, Biotin synthase (Q8E6Q1; by sequence model)
- Streptococcus agalactiae serotype Ia (strain ATCC 27591 / A909 / CDC SS700): bioB, Biotin synthase (Q3K2Q5; by sequence model)
- Streptococcus agalactiae serotype V (strain ATCC BAA-611 / 2603 V/R): bioB, Biotin synthase (Q8E197; by sequence model)
- Streptomyces avermitilis (strain ATCC 31267 / DSM 46492 / JCM 5070 / NBRC 14893 / NCIMB 12804 / NRRL 8165 / MA-4680): bioB, Biotin synthase (Q826T2; by sequence model)
- Streptomyces coelicolor (strain ATCC BAA-471 / A3(2) / M145): bioB, Biotin synthase (Q9FCC3; by sequence model)
- Streptomyces griseus subsp. griseus (strain JCM 4626 / CBS 651.72 / NBRC 13350 / KCC S-0626 / ISP 5235): bioB, Biotin synthase (B1W5F4; by sequence model)
- Stutzerimonas stutzeri (strain A1501) (Pseudomonas stutzeri): bioB, Biotin synthase (A4VR88; by sequence model)
- Sulfurihydrogenibium sp. (strain YO3AOP1): bioB, Biotin synthase (B2V8G9; by sequence model)
- Sulfurimonas denitrificans (strain ATCC 33889 / DSM 1251) (Thiomicrospira denitrificans (strain ATCC 33889 / DSM 1251)): bioB, Biotin synthase (Q30U81; by sequence model)
- Sulfurovum sp. (strain NBC37-1): bioB, Biotin synthase (A6Q6D8; by sequence model)
- Synechococcus elongatus (strain ATCC 33912 / PCC 7942 / FACHB-805) (Anacystis nidulans R2): bioB, Biotin synthase (Q31R68; by sequence model)
- Synechococcus sp. (strain ATCC 27144 / PCC 6301 / SAUG 1402/1) (Anacystis nidulans): bioB, Biotin synthase (Q5N332; by sequence model)
- Synechococcus sp. (strain CC9311): bioB, Biotin synthase (Q0IBC8; by sequence model)
- Synechococcus sp. (strain CC9605): bioB, Biotin synthase (Q3AJ51; by sequence model)
- Synechococcus sp. (strain CC9902): bioB, Biotin synthase (Q3AX82; by sequence model)
- Synechococcus sp. (strain JA-3-3Ab) (Cyanobacteria bacterium Yellowstone A-Prime): bioB, Biotin synthase (Q2JRI4; by sequence model)
- Synechococcus sp. (strain RCC307): bioB, Biotin synthase (A5GS37; by sequence model)
- Synechococcus sp. (strain WH7803): bioB, Biotin synthase (A5GLZ1; by sequence model)
- Synechocystis sp. (strain ATCC 27184 / PCC 6803 / Kazusa): bioB, Biotin synthase (P73538; by sequence model)
- Syntrophobacter fumaroxidans (strain DSM 10017 / MPOB): bioB, Biotin synthase (A0LJA8; by sequence model)
- Syntrophotalea carbinolica (strain DSM 2380 / NBRC 103641 / GraBd1) (Pelobacter carbinolicus): bioB, Biotin synthase (Q3A4K3; by sequence model)
- Syntrophus aciditrophicus (strain SB): bioB, Biotin synthase (Q2LY09; by sequence model)
- Thermodesulfovibrio yellowstonii (strain ATCC 51303 / DSM 11347 / YP87): bioB, Biotin synthase (B5YK85; by sequence model)
- Thermosynechococcus vestitus (strain NIES-2133 / IAM M-273 / BP-1): bioB, Biotin synthase (Q8DL38; by sequence model)
- Thermotoga neapolitana (strain ATCC 49049 / DSM 4359 / NBRC 107923 / NS-E): bioB, Biotin synthase (B9KBR9; by sequence model)
- Thermotoga petrophila (strain ATCC BAA-488 / DSM 13995 / JCM 10881 / RKU-1): bioB, Biotin synthase (A5IK57; by sequence model)
- Thermus thermophilus (strain ATCC 27634 / DSM 579 / HB8): bioB, Biotin synthase (Q5SKN6; by sequence model)
- Thermus thermophilus (strain ATCC BAA-163 / DSM 7039 / HB27): bioB, Biotin synthase (Q72L21; by sequence model)
- Thioalkalivibrio sulfidiphilus (strain HL-EbGR7): bioB, Biotin synthase (B8GTH4; by sequence model)
- Thiobacillus denitrificans (strain ATCC 25259 / T1): bioB, Biotin synthase (Q3SLY0; by sequence model)
- Trichlorobacter lovleyi (strain ATCC BAA-1151 / DSM 17278 / SZ) (Geobacter lovleyi): bioB, Biotin synthase (B3E599; by sequence model)
- Trichodesmium erythraeum (strain IMS101): bioB, Biotin synthase (Q10YQ3; by sequence model)
- Trichormus variabilis (strain ATCC 29413 / PCC 7937) (Anabaena variabilis): bioB, Biotin synthase (Q3M4U9; by sequence model)
- Vesicomyosocius okutanii subsp. Calyptogena okutanii (strain HA): bioB, Biotin synthase (A5CWW0; by sequence model)
- Vibrio atlanticus (strain LGP32) (Vibrio splendidus (strain Mel32)): bioB, Biotin synthase (B7VH16; by sequence model)
- Vibrio campbellii (strain ATCC BAA-1116): bioB, Biotin synthase (A7MX36; by sequence model)
- Vibrio cholerae serotype O1 (strain ATCC 39315 / El Tor Inaba N16961): bioB, Biotin synthase (Q9KSZ4; by sequence model)
- Vibrio cholerae serotype O1 (strain ATCC 39541 / Classical Ogawa 395 / O395): bioB, Biotin synthase (A5F2H3; by sequence model)
- Vibrio parahaemolyticus serotype O3:K6 (strain RIMD 2210633): bioB, Biotin synthase (Q87QN6; by sequence model)
- Vibrio vulnificus (strain CMCP6): bioB, Biotin synthase (Q8D8M9; by sequence model)
- Vibrio vulnificus (strain YJ016): bioB, Biotin synthase (Q7MLV0; by sequence model)
- Wigglesworthia glossinidia brevipalpis: bioB, Biotin synthase (Q8D2A1; by sequence model)
- Wolinella succinogenes (strain ATCC 29543 / DSM 1740 / CCUG 13145 / JCM 31913 / LMG 7466 / NCTC 11488 / FDC 602W) (Vibrio succinogenes): bioB, Biotin synthase (Q7M8P7; by sequence model)
- Xanthobacter versatilis: bioB, Biotin synthase (A7IEC3; by sequence model)
- Xanthomonas campestris pv. campestris (strain 8004): bioB, Biotin synthase (Q4UZN8; by sequence model)
- Xanthomonas campestris pv. campestris (strain ATCC 33913 / DSM 3586 / NCPPB 528 / LMG 568 / P 25): bioB, Biotin synthase (Q8PDF0; by sequence model)
- Xanthomonas campestris pv. campestris (strain B100): bioB, Biotin synthase (B0RMR2; by sequence model)
- Xanthomonas citri pv. citri (strain 306): bioB, Biotin synthase (Q8PQD7; by sequence model)
- Xanthomonas euvesicatoria pv. vesicatoria (strain 85-10) (Xanthomonas campestris pv. vesicatoria): bioB, Biotin synthase (Q3BYM9; by sequence model)
- Xanthomonas oryzae pv. oryzae (strain KACC10331 / KXO85): bioB, Biotin synthase (Q5H5R1; by sequence model)
- Xanthomonas oryzae pv. oryzae (strain MAFF 311018): bioB, Biotin synthase (Q2P8F3; by sequence model)
- Xanthomonas oryzae pv. oryzae (strain PXO99A): bioB, Biotin synthase (B2SS67; by sequence model)
- Xylella fastidiosa (strain 9a5c): bioB, Biotin synthase (Q9PH80; by sequence model)
- Xylella fastidiosa (strain M12): bioB, Biotin synthase (B0U2A0; by sequence model)
- Xylella fastidiosa (strain M23): bioB, Biotin synthase (B2I672; by sequence model)
- Xylella fastidiosa (strain Temecula1 / ATCC 700964): bioB, Biotin synthase (Q87F85; by sequence model)
- Yersinia enterocolitica serotype O:8 / biotype 1B (strain NCTC 13174 / 8081): bioB, Biotin synthase (A1JS69; by sequence model)
- Yersinia pestis: bioB, Biotin synthase (Q7CH65; by sequence model)
- Yersinia pestis (strain Pestoides F): bioB, Biotin synthase (A4TNQ6; by sequence model)
- Yersinia pestis bv. Antiqua (strain Angola): bioB, Biotin synthase (A9R3C8; by sequence model)
- Yersinia pestis bv. Antiqua (strain Antiqua): bioB, Biotin synthase (Q1C947; by sequence model)
- Yersinia pestis bv. Antiqua (strain Nepal516): bioB, Biotin synthase (Q1CFQ3; by sequence model)
- Yersinia pseudotuberculosis serotype I (strain IP32953): bioB, Biotin synthase (Q66D67; by sequence model)
- Yersinia pseudotuberculosis serotype IB (strain PB1/+): bioB, Biotin synthase (B2K8T0; by sequence model)
- Yersinia pseudotuberculosis serotype O:1b (strain IP 31758): bioB, Biotin synthase (A7FKM9; by sequence model)
- Yersinia pseudotuberculosis serotype O:3 (strain YPIII): bioB, Biotin synthase (B1JSS4; by sequence model)
- Zymomonas mobilis subsp. mobilis (strain ATCC 31821 / ZM4 / CP4): bioB, Biotin synthase (Q5NRD6; by sequence model)

Literature: PMID:16042606, PMID:8117110, PMID:38755122, PMID:2971595, PMID:14704425
